Organism: Homo sapiens

Regulation collected from pathway and interaction resources:
AR (Androgen receptor) regulates transcription of [this gene product] [HTRIdb; PMID 20610535]

Intercellular roles and location: intracellular

Target: MAMSTR
Identifier: Q6ZN01
Protein name: MEF2-activating motif and SAP domain-containing transcriptional regulator